Reaction: 2 a reduced ferredoxin [iron-sulfur] cluster + palmitoyl-[acyl-carrier protein] + O2 = 2 an oxidized ferredoxin [iron-sulfur] cluster + palmitoleoyl-[acyl-carrier protein] + 2 H2O
Not balanced or not checked.
Compounds:
- a reduced ferredoxin [iron-sulfur] cluster (MNXM169; metacycM:Reduced-ferredoxins), Fe2S2*8, charge 1, SMILES [*][*][Fe+2]1([*][*])[S-2][Fe+3]([*][*])([*][*])[S-2]1
- palmitoyl-[acyl-carrier protein] (MNXM728536; chebi:5697), C16H31OS*, charge 0, SMILES [*]SC(=O)CCCCCCCCCCCCCCC
- O2 (MNXM735438; chebi:15379), O2, charge 0, SMILES O=O
- an oxidized ferredoxin [iron-sulfur] cluster (MNXM178; metacycM:Oxidized-ferredoxins), Fe2S2*8, charge 2, SMILES [*][*][Fe+3]1([*][*])[S-2][Fe+3]([*][*])([*][*])[S-2]1
- palmitoleoyl-[acyl-carrier protein] (MNXM997; chebi:76518), C16H29OS*, charge 0, SMILES [*]SC(=O)CCCCCCC/C=C\CCCCCC
- H2O (WATER; mnx:WATER), H2O, charge 0, SMILES [H]O[H]

The same reaction in each source database:
- KEGG: Hexadecanoyl-[acp] + 2 Reduced ferredoxin + Oxygen + 2 H+ <=> Hexadecenoyl-[acyl-carrier protein] + 2 Oxidized ferredoxin + 2 H2O

Names: hexadecanoyl-[acyl-carrier protein],reduced-ferredoxin:oxygen oxidoreductase (9,10 cis-dehydrogenating); stearoyl-[acyl-carrier-protein] 9-desaturase
EC numbers: 1.14.19.2 (stearoyl-[acyl-carrier-protein] 9-desaturase)
Source identifiers: KEGG R08161
MetaNetX MNXR111738
